# GTF3A (general transcription factor IIIA)

Organism: Homo sapiens
Source: CollecTRI2
Regulator class: DNA-binding transcription factor
Content: signed links from curated resources and from text mining of abstracts (ExTRI2); counts in brackets are statements of an increase or a decrease

Activated targets (5):
- BAG3 (BAG cochaperone 3): TRRUST; PMID 19282432
- CSTA (cystatin A): ExTRI2 (2 up, 0 down); PMID 36310710
- ODC1 (ornithine decarboxylase 1): ExTRI2; PMID 2719637
- RIGI (RNA sensor RIG-I): ExTRI2; PMID 36399538
- RNA5SP141 (RNA, 5S ribosomal pseudogene 141): ExTRI2 (2 up, 0 down); PMID 36399538

Targets with no sign in the literature, given a positive sign by the database's default rules (6):
- ADM (adrenomedullin): TRRUST; PMID 12630823
- FUS (FUS DNA/RNA binding protein): TRRUST; PMID 12364590
- NRG2 (neuregulin 2): ExTRI2; PMID 10974560
- PPARG (peroxisome proliferator activated receptor gamma): ExTRI2; PMID 16157031
- RAD51B (RAD51 paralog B): TRRUST; PMID 9878257
- STAT1 (signal transducer and activator of transcription 1): TRRUST; PMID 12364590
